Left side:
- (3R,4S,5S,6R)-pentachlorocyclohexene [(3R,4S,5S,6R)-1,3,4,5,6-pentachlorocyclohexene]: CHEBI:10576; formula C6H5Cl5, charge 0; SMILES ClC1=C[C@@H](Cl)[C@H](Cl)[C@H](Cl)[C@H]1Cl
Right side:
- (3R,6R)-1,3,4,6-tetrachlorocyclohexa-1,4-diene: CHEBI:18904; formula C6H4Cl4, charge 0; SMILES ClC1=C[C@@H](Cl)C(Cl)=C[C@H]1Cl
- chloride: CHEBI:17996; formula Cl, charge -1; SMILES [Cl-]
- H(+) [hydron]: CHEBI:15378; formula H, charge 1; SMILES [H+]
Reaction SMILES (left to right): ClC1=C[C@@H](Cl)[C@H](Cl)[C@H](Cl)[C@H]1Cl>>ClC1=C[C@@H](Cl)C(Cl)=C[C@H]1Cl.[Cl-].[H+]
Status: approved, chemically balanced.

Enzymes curated in Swiss-Prot (3 proteins, 2 organisms):
- Sphingobium indicum (strain DSM 16413 / CCM 7287 / MTCC 6362 / UT26 / NBRC 101211 / UT26S) (Sphingobium japonicum): linA, Gamma-hexachlorocyclohexane dehydrochlorinase (P51697; experimental; PMID:11099497)
- Sphingobium indicum (strain DSM 16412 / CCM 7286 / MTCC 6364 / B90A): linA1, Hexachlorocyclohexane dehydrochlorinase 1 (P59766; by similarity); linA2, Hexachlorocyclohexane dehydrochlorinase 2 (P59767; by similarity)

Literature: PMID:11099497, PMID:21992990, PMID:7686793

These participants make up RHEA:12152: (3R,4S,5S,6R)-pentachlorocyclohexene = (3R,6R)-1,3,4,6-tetrachlorocyclohexa-1,4-diene + chloride + H(+)
Cross-references: MetaCyc LINA2-RXN; KEGG R05387
